CD33 (Homo sapiens): relations recorded in PhosphoSitePlus

CD33 has its phosphorylation controlled by LCK [PMID 10206955, 10887109].